GfsF, Cytochrome P450 (MITE MITE0000503; uniprot E0D207, genpept BAJ16472.1)

Organism: Streptomyces graminofaciens
Cluster: FD-891 (MIBiG BGC0000058)
Cofactors: Heme, Fe
Epoxidation and hydroxylation of a macrolide FD-891 in a stepwise manner

Reaction 1: hydroxylation, monooxygenation, other. GfsF catalyzes both epoxidation and hydroxylation as a dual functional P450 monooxygenase in the biosynthesis of FD-891
  CO[C@@H](C)[C@@H](C)[C@H](O)[C@H](C)[C@@H](O)C/C=C/C[C@H](C)[C@@H]1C/C=C/CC/C=C/[C@@H](O)[C@H](C)/C=C(C)\C=C(\C)C(=O)O1 => CO[C@@H](C)[C@@H](C)[C@H](O)[C@H](C)[C@@H](O)C/C=C/C[C@H](C)[C@@H]1CC=CC[C@@H](O)[C@@H]2O[C@H]2[C@@H](O)[C@H](C)C=C(C)C=C(C)C(=O)O1 [intermediate]
  reaction SMARTS: [C:1]1=[C:10]-[C@@:11](/[O:32])-[C@:12](\[C:35])-[C:13]=[C:14](-[C:34])-[C:15]=[C:16](-[C:33])-[C:17](-[O:28]\[C@:7](-[C@@:8](\[C:36])-[C:9]/[C:18]=[C:19]/[C:20]-[C@@:21](\[O:31])-[C@@:22](\[C:39])-[C@@:23](/[O:30])-[C@:24](/[C:38])-[C@@:25](/[O:29]-[C:37])-[C:26])-[C:6]-[C:5]=[C:4]-[C:3]-[C:2]-1)=[O:27]>>[C@:1]12[O][C@@:10]1[C@@:11](/[O:32])[C@:12](\[C:35])[C:13]=[C:14](-[C:34])[C:15]=[C:16](-[C:33])[C:17](-[O:28]\[C@:7](-[C@@:8](\[C:36])-[C:9]/[C:18]=[C:19]/[C:20]-[C@@:21](\[O:31])-[C@@:22](\[C:39])-[C@@:23](/[O:30])-[C@:24](/[C:38])-[C@@:25](/[O:29]-[C:37])-[C:26])-[C:6]-[C:5]=[C:4]-[C:3]-[C@@:2]2[O])=[O:27]
  evidence: In vitro assay, Knock-out studies; doi:10.1002/cbic.201000214

References: doi:10.1002/cbic.201000214